MNXR164137: reaction in the MetaNetX namespace

Reaction: UDP (MNXM1102128) + H(+) (MNXM1) + a 3-O-[beta-D-GlcNAc-(1->2)-alpha-D-mannosyl]-(Ser/Thr)-[protein] (MNXM743898) = UDP-N-acetyl-alpha-D-glucosamine (MNXM1104529) + a 3-O-(alpha-D-mannosyl)-(Ser/Thr)-[protein] (MNXM166772)
Mass and charge balanced.
Compounds:
- UDP (MNXM1102128; chebi:58223), C9H11N2O12P2, charge -3, SMILES O=C1C=CN([C@@H]2O[C@H](COP(=O)([O-])OP(=O)([O-])[O-])[C@@H](O)[C@H]2O)C(=O)N1
- H(+) (MNXM1; mnx:PROTON), H, charge 1, SMILES [H+]
- a 3-O-[beta-D-GlcNAc-(1->2)-alpha-D-mannosyl]-(Ser/Thr)-[protein] (MNXM743898; metacycM:GlcNAc-b2-O-D-mannosyl-Protein), C17H27N2O12*3, charge 0, SMILES [*]N[C@H](C([*])=O)C([*])O[C@H]1O[C@H](CO)[C@@H](O)[C@H](O)[C@@H]1O[C@@H]1O[C@H](CO)[C@@H](O)[C@H](O)[C@H]1NC(C)=O
- UDP-N-acetyl-alpha-D-glucosamine (MNXM1104529; chebi:57705), C17H25N3O17P2, charge -2, SMILES CC(=O)N[C@H]1[C@@H](OP(=O)([O-])OP(=O)([O-])OC[C@H]2O[C@@H](N3C=CC(=O)NC3=O)[C@H](O)[C@@H]2O)O[C@H](CO)[C@@H](O)[C@@H]1O
- a 3-O-(alpha-D-mannosyl)-(Ser/Thr)-[protein] (MNXM166772; metacycM:O-D-MANNOSYL-PROTEIN), C9H14NO7*3, charge 0, SMILES [*]N[C@H](C([*])=O)C([*])O[C@H]1O[C@H](CO)[C@@H](O)[C@H](O)[C@@H]1O
EC numbers: 2.4.1.M30

The same reaction in each source database:
- MetaCyc RXN-18948: UDP-N-acetyl-alpha-D-glucosamine + a 3-O-(alpha-D-mannosyl)-(Ser/Thr)-[protein] => a 3-O-[beta-D-GlcNAc-(1->2)-alpha-D-mannosyl]-(Ser/Thr)-[protein] + H+ + UDP
